Organism: Homo sapiens

Receptors in cell-cell communication lists:
LDLR (Low-density lipoprotein receptor): listed by Baccin 2019 (via LIANA), CellTalkDB, Cellinker (via LIANA), ConnectomeDB2025, EMBRACE (via LIANA), ICELLNET v2, LIANA consensus, LRdb, NicheNet v1, NicheNet v2, OmniPath ligrecextra, Ramilowski 2015, Raredon 2019, connectomeDB2020, iTALK; secreted ligand; literature supported; stimulation; [this ligand]; PMID 24447298, 11327878, 12036962, 20030366, 31677479, 12036960, 15840700
SORL1 (Sortilin-related receptor): listed by Baccin 2019 (via LIANA), CellTalkDB, Cellinker (via LIANA), ConnectomeDB2025, EMBRACE (via LIANA), HPMR (via LIANA), LIANA consensus, LRdb, NicheNet v1, NicheNet v2, OmniPath ligrecextra, Ramilowski 2015, Raredon 2019, connectomeDB2020, iTALK; secreted ligand; literature supported; stimulation; [this ligand]; PMID 11294867, 17326667, 11557679
LRP5 (Low-density lipoprotein receptor-related protein 5): listed by Baccin 2019 (via LIANA), CellTalkDB, ConnectomeDB2025, EMBRACE (via LIANA), HPMR (via LIANA), LIANA consensus, LRdb, NicheNet v1, NicheNet v2, OmniPath ligrecextra, Ramilowski 2015, Raredon 2019, connectomeDB2020, iTALK; secreted ligand; literature supported; stimulation; [this ligand]; PMID 9832610
SCARB1 (Scavenger receptor class B member 1): listed by Baccin 2019 (via LIANA), CellTalkDB, Cellinker (via LIANA), ConnectomeDB2025, EMBRACE (via LIANA), ICELLNET v2, LIANA consensus, LRdb, NicheNet v1, NicheNet v2, OmniPath ligrecextra, Ramilowski 2015, connectomeDB2020, iTALK; secreted ligand; literature supported; predicted; PMID 12138091
VLDLR (Very low-density lipoprotein receptor): listed by Baccin 2019 (via LIANA), CellTalkDB, Cellinker (via LIANA), ConnectomeDB2025, EMBRACE (via LIANA), LIANA consensus, LRdb, NicheNet v1, NicheNet v2, OmniPath ligrecextra, Ramilowski 2015, Raredon 2019, connectomeDB2020, iTALK; secreted ligand; inferred from the human pair; literature supported; stimulation; [this ligand]; PMID 12870663, 12167620, 11278667, 16504486, 19116273
LRP1 (Prolow-density lipoprotein receptor-related protein 1): listed by Baccin 2019 (via LIANA), CellTalkDB, Cellinker (via LIANA), ConnectomeDB2025, EMBRACE (via LIANA), LIANA consensus, LRdb, NicheNet v1, NicheNet v2, OmniPath ligrecextra, Ramilowski 2015, connectomeDB2020, iTALK; secreted ligand; literature supported; predicted; PMID 11421580, 2779654, 22622580, 31677479, 15182176, 20030366, 19026743
LRP2 (Low-density lipoprotein receptor-related protein 2): listed by Baccin 2019 (via LIANA), CellTalkDB, Cellinker (via LIANA), ConnectomeDB2025, EMBRACE (via LIANA), LIANA consensus, LRdb, NicheNet v1, NicheNet v2, OmniPath ligrecextra, Ramilowski 2015, connectomeDB2020, iTALK; secreted ligand; inferred from the human pair; literature supported; predicted; PMID 16266282, 1464627, 11421580, 7768901, 16713569
LRP8 (Low-density lipoprotein receptor-related protein 8): listed by Baccin 2019 (via LIANA), CellTalkDB, Cellinker (via LIANA), ConnectomeDB2025, EMBRACE (via LIANA), LIANA consensus, LRdb, NicheNet v1, NicheNet v2, OmniPath ligrecextra, Ramilowski 2015, connectomeDB2020, iTALK; secreted ligand; literature supported; stimulation; PMID 12950167, 12167620, 8626535, 16504486
CHRNA4 (Neuronal acetylcholine receptor subunit alpha-4): listed by CellTalkDB, EMBRACE (via LIANA), LIANA consensus, LRdb, OmniPath ligrecextra, Ramilowski 2015, iTALK; putative; PMID 32196115
LSR (Lipolysis-stimulated lipoprotein receptor): listed by CellTalkDB, Cellinker (via LIANA), ConnectomeDB2025, ICELLNET v2, LIANA consensus, OmniPath ligrecextra; PMID 29178324, 7615497, 7509190
TREM2 (Triggering receptor expressed on myeloid cells 2): listed by CellTalkDB, Cellinker (via LIANA), ConnectomeDB2025, LIANA consensus, NicheNet v2; PMID 27477018, 26374899
ABCA1 (Phospholipid-transporting ATPase ABCA1): listed by CellTalkDB, ConnectomeDB2025, LIANA consensus; PMID 24814386, 14754908
LRP4 (Low-density lipoprotein receptor-related protein 4): listed by CellTalkDB, ConnectomeDB2025, LIANA consensus; PMID 25688974, 17889837
SDC2 (Syndecan-2): listed by CellTalkDB, LIANA consensus, NicheNet v1; predicted; PMID 15583000
TREM2+TYROBP: listed by CellChatDB v2, CellPhoneDB v5, OmniPath ligrecextra; [this ligand] signalling; cell-cell contact; Signaling by Apolipoprotein; ligand-receptor; PMID 27477015
LRP6 (Low-density lipoprotein receptor-related protein 6): listed by CellTalkDB, LIANA consensus; PMID 22461740
APP (Amyloid-beta precursor protein): listed by NicheNet v2
GPC1 (Glypican-1): listed by NicheNet v1; predicted
LILRB3 (Leukocyte immunoglobulin-like receptor subfamily B member 3): listed by ConnectomeDB2025; PMID 36588123
LILRB4 (Leukocyte immunoglobulin-like receptor subfamily B member 4): listed by ConnectomeDB2025; PMID 30333625
SDC1 (Syndecan-1): listed by NicheNet v1; predicted
SDC3 (Syndecan-3): listed by NicheNet v1; predicted
SDC4 (Syndecan-4): listed by NicheNet v1; predicted
TYRO3 (Tyrosine-protein kinase receptor TYRO3): listed by NicheNet v1; predicted
VCAM1 (Vascular cell adhesion protein 1): listed by NicheNet v1; predicted

Ligand: APOE
Protein name: Apolipoprotein E